# N5-hydroxy-L-ornithine N5-transacylase
KEGG ortholog K22151
Symbol: SIDF
EC: 2.3.1.-

[Reactions catalysed]
* N5-Hydroxy-L-ornithine + Anhydromevalonyl-CoA <=> N5-Anhydromevalonyl-N5-hydroxy-L-ornithine + CoA (R13753)

[Pathways]
* Biosynthesis of various siderophores (map00975)
* Metabolic pathways (map01100)
* Biosynthesis of secondary metabolites (map01110)

[Modules]
* Fusarinine C biosynthesis, ornithine => fusarinine C (M01071)

[References]
* Schrettl M et al. Distinct roles for intra- and extracellular siderophores during Aspergillus fumigatus infection. PLoS Pathog 3:1195-207 (2007) PMID:17845073
